Curated chemical-gene interactions, Comparative Toxicogenomics Database
Organism: organism not stated

The compound results in decreased activity of protein:
- REN (PMID 15662231)

Compound: zankiren hydrochloride (MeSH C076903)
